References for The Conductive Copper Hollow Fiber (Cu-HF) Family (TC 1.D.108)

Liu, D., X. Chen, B. Bian, Z. Lai, and Y. Situ. (2018). Dual-Function Conductive Copper Hollow Fibers for Microfiltration and Anti-biofouling in Electrochemical Membrane Bioreactors. Front Chem 6: 445.